# Deleted entry
EC 3.4.99.23
Class: Hydrolases > Acting on peptide bonds (peptidases) > Endopeptidases of unknown catalytic mechanism (sub-subclass is currently empty)

[Comment]
* Deleted entry: tabernamontanain. Now considered EC 3.4.21.25, cucumisin

[History]
* EC 3.4.99.23 created 1972, deleted 1992
